Pathway figure: Executable pathway analysis using ensemble discrete-state modeling for large-scale data
Paper: Executable pathway analysis using ensemble discrete-state modeling for large-scale data. Rohith Palli, et al. PLoS Comput Biol. 2019 Sep;15(9):e1007317. PMC6743792, F7
Automatic matches of the figure's words to Homo sapiens gene names (unchecked): PRKCA, ZYX, ITGA5, THBS3, TLN1, ACTN1, ARHGAP5, VASP, ITGA4, VCL, ITGA1, CAPN2, PARVG, ACTN4, FN1, PIP5K1C, FLNB, ITGA6, DIAPH1, ITGB1, PXN, ITGA10, BRAF, ARHGAP35, PPP1CC, FLNA, RHOA, RAP1A, ITGB7, RAPGEF1, RAP1B, PPP1CA, ROCK1, PTK2, PRKCB, ACTB, ERBB2, ROCK2, ITGAV, CRK, CRKL, PPP1R12A, CDC42, PPP1CB, SHC1, ILK, ACTG1, GSK3B, PPP1R12B, VEGFB, FYN, AKT2, MYLK4, MYL12A, AKT3, PDGFB, FLT1, AKT1, IGF1R, CTNNB1, JUN, PAK1, PIK3CA, CCND2, CCND3, PIK3CB, PAK2, BIRC2, RAC2, GRB2, ELK1, VAV1, MYLK, PIK3R1, BIRC3, XIAP, SOS2, PIK3R2, PIK3R3, PIK3CD, MAPK1, BCL2, MAPK9, MAPK3, BAD, SOS1, RAC1, MAPK8, MAP2K1, VAV3, MYL12B, PDPK1, RAF1, IMPACT, PI3
Automatic matches of the figure's words to Mus musculus gene names (unchecked): Prkca, Zyx, Itga5, Thbs3, Tln1, Actn1, Arhgap5, Vasp, Itga4, Vcl, Itga1, Capn2, Parvg, Actn4, Fn1, Pip5k1c, Flnb, Itga6, Diaph1, Itgb1, Pxn, Itga10, Braf, Arhgap35, Ppp1cc, Flna, Rhoa, Rap1a, Itgb7, Rapgef1, Rap1b, Ppp1ca, Rock1, Ptk2, Prkcb, Actb, Erbb2, Rock2, Itgav, Crk, Crkl, Ppp1r12a, Cdc42, Ppp1cb, Shc1, Ilk, Actg1, Gsk3b, Ppp1r12b, Vegfb, Fyn, Akt2, Mylk4, Myl12a, Akt3, Pdgfb, Flt1, Akt1, Igf1r, Ctnnb1, Jun, Pak1, Pik3ca, Ccnd2, Ccnd3, Pik3cb, Pak2, Birc2, Rac2, Grb2, Elk1, Vav1, Mylk, Pik3r1, Xiap, Sos2, Pik3r2, Pik3r3, Pik3cd, Mapk1, Bcl2, Mapk9, Mapk3, Bad, Sos1, Rac1, Mapk8, Map2k1, Vav3, Myl12b, Pdpk1, Raf1, Impact, Apo, Apk, ap

Caption: Small circular nodes indicate ‘and’ rules whereas multiple incoming edges to a rectangular node indicate ‘or’ rule. Colors of the rectangles ranging from white to red indicate low to high impact score. Widths of the rectangles’ outlines and their color ranging from blue to green indicate fold difference (mRNAs) between infants with severe vs mild disease. Blue represents higher expression in mild and green represent higher expression in severe. Impact scores have been divided by the largest impact score in the pathway.
